hos (ZFIN:ZDB-GENE-070117-2109)
Organism: Danio rerio
Type: Gene Ontology causal activity model

Annotated activities:
- ZDB-GENE-070117-2109 acts causally upstream of or within otolith formation [mutant phenotype: PMID 9007247]